Nutrient Signaling to mTOR and Cell Growth
Nutrient Signaling to mTOR and Cell Growth. Jenna L. Jewell, et al. Trends Biochem Sci. ;38(5):233-242. PMC3634910, F1

Mammalian target of rapamycin complex 1 (mTORC1) and 2 (mTORC2) are both controlled by growth factors, whereas mTORC1 is also regulated by cellular energy status, oxygen, stress, and amino acids (AAs). A) mTOR is controlled by growth factors through the classical phosphatidylinositide 3-kinase-protein kinase B (also known as AKT), PI3K-AKT, pathway and through the Ras signaling cascade. PI3K is activated and recruited to the membrane by insulin receptor substrate (IRS-1), where it catalyzes the phosphorylation of PtdIns(4,5)P2 (PIP2) to PtdIns(3,4,5)P3 (PIP3). AKT is recruited via its pleckstrin homology (PH) domain binding to PIP3, and is phosphorylated and activated by the phosphoinositide-dependent kinase-1 (PDK1). mTORC2 is thought to be activated downstream of PI3K, possibly by ribosome binding, although many unanswered questions still remain. Dashed arrow represents missing components possibly involved that have not been identified. Full activation of AKT requires the phosphorylation of T308 (by PDK1) and S473 (by mTORC2). Although, the requirement of AKT phosphorylation at T308 or S473 depends on its substrate. AKT kinase activation can promote mTORC1 signaling in two ways: by phosphorylating and inhibiting tuberous sclerosis complex 2 (TSC2) GTPase activating protein (GAP) activity, thus activating Rheb, and by phosphorylating proline-rich AKT/PKB substrate 40 kDa (PRAS40), which increases PRAS40-14-3-3 binding and relieves PRAS40 inhibition on mTORC1. In addition to AKT, the Ras pathway regulates mTORC1 through ERK and RSK1, which phosphorylate and inhibit TSC1/2. TBC1D7, a third subunit of TSC, promotes TSC1-TSC2 interaction and Rheb-GAP activity. RTK, denotes receptor tyrosine kinase. B) IKKβ can also inhibit TSC1/TSC2 in response to inflammation. C) GSK3-β, which is regulated by Wnt signaling, phosphorylates TSC2 and increases its GAP activity in an AMP-activated dependent kinase (AMPK)-priming phosphorylating manner. D) Hypoxia promotes expression of the regulated in development and DNA damage responses 1 (REDD1), which activates TSC1/TSC2, and hypoxia activates AMPK due to the failure to generate sufficient ATP. E) When cellular energy is low AMPK is activated and regulates mTORC1 by phosphorylating and activating TSC2. Also, AMPK can phosphorylate Raptor and inhibit mTORC1 function. F) DNA damage results in the inhibition of mTORC1 activity through the p53-dependent up-regulation of REDD1 and AMPK. G) AA signaling activates mTORC1 (see ). Pink circles represent AAs.

Possible Homo sapiens genes, matched automatically to the figure's text: PTEN, GRB2, PDK1, NF1, TSC2, TBC1D7, TSC1, RHEB
